MNXR150629: flavonoid 4'-O-methyltransferase

Reaction: S-adenosyl-L-homocysteine + a 4'-methoxyflavanone = S-adenosyl-L-methionine + a 4'-hydroxyflavanone
Not balanced or not checked.
Compounds:
- S-adenosyl-L-homocysteine (MNXM1102167; chebi:57856), C14H20N6O5S, charge 0, SMILES NC1=NC=NC2=C1N=CN2[C@@H]1O[C@H](CSCC[C@H]([NH3+])C(=O)[O-])[C@@H](O)[C@H]1O
- a 4'-methoxyflavanone (MNXM731222; metacycM:4-Methoxyflavanones), C16H6O3*8, charge 0, SMILES [*]C1=C([*])C([*])=C2C(=O)C([*])C(C3=C([*])C([*])=C(OC)C([*])=C3[*])OC2=C1
- S-adenosyl-L-methionine (MNXM1363767; chebi:59789), C15H23N6O5S, charge 1, SMILES C[S+](CC[C@H]([NH3+])C(=O)[O-])C[C@H]1O[C@@H](N2C=NC3=C2N=CN=C3N)[C@H](O)[C@@H]1O
- a 4'-hydroxyflavanone (MNXM743762; metacycM:4prime-Hydroxyflavanones), C15H3O3*9, charge 0, SMILES [*]C1=C([*])C([*])=C2C(=O)C([*])C(C3=C([*])C([*])=C(O)C([*])=C3[*])OC2=C1[*]
EC numbers: 2.1.1.231 (flavonoid 4'-O-methyltransferase)

The same reaction in each source database:
- MetaCyc RXN-12719: S-adenosyl-L-methionine + a 4'-hydroxyflavanone => S-adenosyl-L-homocysteine + a 4'-methoxyflavanone + H+
